PPP2CA: innate immunity interactions
Curated in InnateDB. Organism: Homo sapiens.

- BTBD10 interacts with PPP2CA (physical association). pull down, fibroblast, kidney cell line, PMID 18160256
- BTBD10 interacts with PPP2CA (physical association; PPP2CA as enzyme, BTBD10 as inhibitor). pull down, fibroblast, kidney cell line, PMID 18160256
- CREB1 interacts with PPP2CA (physical association; PPP2CA dna). chromatin immunoprecipitation assay, T cell, peripheral blood, PMID 21346232
- Complex of 3 interactors (physical association). coimmunoprecipitation, epithelial cell, embryonic kidney cell line, PMID 11278485
- PPP2CA interacts with EGR1 (physical association; PPP2CA dna). chromatin immunoprecipitation assay, prostate cancer cell line, PMID 19032775
- PPP2CA interacts with IGBP1 (physical association). anti tag coimmunoprecipitation, T cell, T-lymphocyte cell line, PMID 9647778; two hybrid, PMID 9647778; affinity chromatography technology, PMID 16085932; affinity chromatography technology, PMID 18782753; affinity chromatography technology, PMID 10441131; affinity chromatography technology, PMID 9647778; affinity chromatography technology, PMID 20092282; affinity chromatography technology, PMID 19156129; affinity chromatography technology, PMID 21454489; anti bait coimmunoprecipitation, PMID 23892082; affinity chromatography technology, PMID 24145130
- PPP2CA interacts with ITGB1 (physical association). anti tag coimmunoprecipitation, fibroblast, lung, PMID 18487611
- PPP2CA interacts with PPP2R1A (physical association). anti tag coimmunoprecipitation, kidney cell line, PMID 16769727; comigration in non denaturing gel electrophoresis, PMID 17529992; pull down, PMID 12370081; coimmunoprecipitation, PMID 12370081; anti tag coimmunoprecipitation, PMID 19915589
- PPP2CA interacts with VCP (physical association). coimmunoprecipitation, peripheral blood mononuclear cell, PMID 20100830; affinity chromatography technology, PMID 20100830; affinity chromatography technology, PMID 23108140
- PPP2CA physically interacts with CASP3 (physical interaction). coimmunoprecipitation, neutrophil, blood, PMID 15569672
- PPP2CA physically interacts with MAPK14 (physical interaction). coimmunoprecipitation, neutrophil, blood, PMID 15569672
- Phosphorylation of AKT3 by PPP2CA (dephosphorylation reaction; PPP2CA as enzyme, AKT3 as enzyme target). phosphatase assay, fibroblast, kidney, PMID 18160256
- Phosphorylation of Htt by PPP2CA (dephosphorylation reaction; PPP2CA as enzyme, Htt as enzyme target). phosphatase assay, brain, PMID 15843398
- Phosphorylation of CASP3 by PPP2CA (dephosphorylation; CASP3 as enzyme target, PPP2CA as enzyme). in gel phosphatase assay, neutrophil, blood, PMID 15569672
- TSC2 interacts with PPP2CA (physical association). anti tag coimmunoprecipitation, fibroblast, lung, PMID 18487611
- Ubiquitination reaction involving PPP2CA and UBB (ubiquitination reaction). deubiquitinase assay, T cell, T-lymphocyte cell line, PMID 24816145
- ZNF114 interacts with PPP2CA (physical association). anti tag coimmunoprecipitation, epithelial cell, embryonic kidney cell line, PMID 26186194